One subsystem of Recon3D, a genome-scale metabolic model of Homo sapiens, version 3.01: 42 reactions and 52 genes.

1. Glycine Hydroxymethyltransferase, Mitochondrial, EC 2.1.2.1
   H+ + 3-Hydroxy-N6,N6,N6-Trimethyl-L-Lysine -> Glycine + 4-Trimethylammoniobutanal  (mitochondrion)
   Genes: SHMT2
   Evidence: PMID 627563
   Note: MM-according to Hulse et. al (1978)

2. Transport of L-Lysine Oxidase, Peroxisomal, EC 1.4.3.14
   Oxygen + H2O + L-Lysine -> Hydrogen Peroxide + Ammonium + 6-Amino-2-Oxohexanoic Acid  (peroxisome)
   Evidence: PMID 10485319, 10772957, 6811962

3. Ppd2Cspp, EC 2.7.1.33
   6-Amino-2-Oxohexanoic Acid -> 1-Piperideine-2-Carboxylate + H2O  (peroxisome)
   Evidence: PMID 10485319, 10772957
   Note: spontaneous cyclization reaction  MM

4. Delta1-Piperideine-2-Carboxylate Reductase, Perixosomal, EC 1.5.1.1, 1.5.1.21
   H+ + 1-Piperideine-2-Carboxylate + NADH -> L-Pipecolic Acid + NAD+  (peroxisome)
   Evidence: PMID 10485319, 10772957

5. L-Pipecolate Oxidase, Peroxisomal, EC 1.5.3.7
   L-Pipecolic Acid + Oxygen -> H+ + Hydrogen Peroxide + 1-Piperideine-6-Carboxylate  (peroxisome)
   Genes: PIPOX
   Evidence: PMID 10772957

6. Protein Lysine Peptidase (Endoplasmic Reticulum), EC 2.7.1.67
   H2O + Protein N6,N6,N6-Trimethyl-L-Lysine -> Peptide Sans Lysine + N6,N6,N6-Trimethyl-L-Lysine  (endoplasmic reticulum)
   Genes: SPCS3 and SPCS1 and SEC11C and SPCS2 and SEC11A

7. Saccharopine Dehydrogenase (NADP, L-Lysine Forming), Mitochondrial, EC 1.5.1.8
   H+ + NADPH + 2-Oxoglutarate + L-Lysine -> H2O + NADP+ + L-Saccharopinate  (mitochondrion)
   Genes: AASS
   Evidence: PMID 10775527

8. Saccharopine Dehydrogenase (NAD, L-Glutamate Forming), Mitochondrial, EC 1.5.1.10
   H2O + NADP+ + L-Saccharopinate -> H+ + NADPH + L-Glutamate + L-Allysine  (mitochondrion)
   Genes: AASS
   Evidence: PMID 10775527

9. L-Aminoadipate-Semialdehyde Dehydrogenase (NADH), Mitochondrial, EC 1.2.1.31
   H2O + NAD+ + L-Allysine -> 2 H+ + L-2-Aminoadipate + NADH  (mitochondrion)
   Evidence: PMID 15865210
   Note: MM. Found under reaction synonym name: 2-aminoadipic 6-semialdehyde dehydrogenase; Evidence was from mouse with identification of good human ortholog for U26 in the mouse that catalyzes this reaction.  There was NOT evidence here specific to mitochondria, though.  (Nathan Price)

10. L-2-Aminoadipate:2-Oxoglutarate Aminotransferase Lysine Biosynthesis Lysine Degradation, EC 2.6.1.39
   L-2-Aminoadipate + 2-Oxoglutarate <-> 2-Oxoadipate + L-Glutamate  (mitochondrion)
   Genes: AADAT
   Evidence: PMID 8087205

11. 2-Oxoadipate:Lipoamde 2-Oxidoreductase (Decarboxylating And Acceptor-Succinylating), Mitochondrial, EC 2.3.1.61
   NAD+ + 2-Oxoadipate + CoA -> NADH + CO2 + Glutaryl Coenzyme A  (mitochondrion)
   Genes: (OGDH and DLD and PDHX and DLST) or (OGDH and DLD and PDHX and DLST)

12. Acyl Coenzyme A Dehydrogenase for Glutaryl Coenzyme A, Forming Trans-Delta-2-Glutaryl Coenzyme A
   Glutaryl Coenzyme A + FAD -> FADH2 + Trans-Delta-2-Glutaryl Coenzyme A  (mitochondrion)
   Evidence: PMID 16573641, 18348873, 16111821
   Note: Authors suggested that the abnormal organic aciduria occurred as a result of primary glutaryl-CoA dehydrogenase deficiency, conversion of some glutaryl-CoA to glutaconyl-CoA by, for example, fatty acyl-CoA dehydrogenase (and hence inhibition of the latter towards their more normal substrates), hydration of glutaconyl-CoA to 3-OH-glutaryl-CoA by enoyl-CoA hydratase, and hence, deacylcation of the accumulated CoA esters.

13. Acyl Coenzyme A Dehydrogenase for Glutaryl Coenzyme A, Forming 3-Hydroxy-Glutaryl Coenzyme A
   H2O + Trans-Delta-2-Glutaryl Coenzyme A -> 3-Hydroxy-Glutaryl Coenzyme A  (mitochondrion)
   Evidence: PMID 16573641, 18348873, 16111821
   Note: Authors suggested that the abnormal organic aciduria occurred as a result of primary glutaryl-CoA dehydrogenase deficiency, conversion of some glutaryl-CoA to glutaconyl-CoA by, for example, fatty acyl-CoA dehydrogenase (and hence inhibition of the latter towards their more normal substrates), hydration of glutaconyl-CoA to 3-OH-glutaryl-CoA by enoyl-CoA hydratase, and hence, deacylcation of the accumulated CoA esters.

14. Formation of 3-Hydroxy-Glutarate
   H2O + 3-Hydroxy-Glutaryl Coenzyme A -> H+ + CoA + 3-Hydroxy-Glutarate  (mitochondrion)
   Evidence: PMID 16573641, 18348873, 16111821
   Note: Authors suggested that the abnormal organic aciduria occurred as a result of primary glutaryl-CoA dehydrogenase deficiency, conversion of some glutaryl-CoA to glutaconyl-CoA by, for example, fatty acyl-CoA dehydrogenase (and hence inhibition of the latter towards their more normal substrates), hydration of glutaconyl-CoA to 3-OH-glutaryl-CoA by enoyl-CoA hydratase, and hence, deacylcation of the accumulated CoA esters.

15. Formation of Glutaconyl Coenzyme A
   Glutaryl Coenzyme A + FAD -> FADH2 + Glutaconyl Coenzyme A  (mitochondrion)
   Evidence: PMID 16573641, 18348873, 16111821, 15922108
   Note: Authors suggested that the abnormal organic aciduria occurred as a result of primary glutaryl-CoA dehydrogenase deficiency, conversion of some glutaryl-CoA to glutaconyl-CoA by, for example, fatty acyl-CoA dehydrogenase (and hence inhibition of the latter towards their more normal substrates), hydration of glutaconyl-CoA to 3-OH-glutaryl-CoA by enoyl-CoA hydratase, and hence, deacylcation of the accumulated CoA esters.

16. Formation of Glutaconic Acid
   H2O + Glutaconyl Coenzyme A -> H+ + CoA + Glutaconate  (mitochondrion)
   Evidence: PMID 16573641, 18348873, 16111821, 15922108
   Note: Authors suggested that the abnormal organic aciduria occurred as a result of primary glutaryl-CoA dehydrogenase deficiency, conversion of some glutaryl-CoA to glutaconyl-CoA by, for example, fatty acyl-CoA dehydrogenase (and hence inhibition of the latter towards their more normal substrates), hydration of glutaconyl-CoA to 3-OH-glutaryl-CoA by enoyl-CoA hydratase, and hence, deacylcation of the accumulated CoA esters.

17. N6- (L-1, 3-Dicarboxypropyl)-L-Lysine:NAD+ Oxidoreductase, EC 1.5.1.9
   H2O + NAD+ + L-Saccharopinate <-> H+ + NADH + L-Glutamate + L-Allysine  (mitochondrion)
   Genes: AASS
   Evidence: PMID 235294, 4774398

18. Dopamine Beta-Monooxygenase, EC 1.14.17.1
   H2O + H+ + 1-Piperideine-6-Carboxylate <-> L-Allysine  (cytosol)
   Evidence: PMID 3443096, 7759508, 9763470

19. L-2-Aminoadipate-6-Semialdehyde:NAD+ 6-Oxidoreductase Lysine Degradation, EC 1.2.1.31
   H2O + NAD+ + L-Allysine -> 2 H+ + L-2-Aminoadipate + NADH  (cytosol)
   Genes: ALDH7A1
   Evidence: PMID 2160277

20. L-2-Aminoadipate Shuttle (Cytosol/Mitochondria)
   L-2-Aminoadipate [cytosol] + 2-Oxoglutarate [mitochondrion] -> L-2-Aminoadipate [mitochondrion] + 2-Oxoglutarate [cytosol]
   Genes: SLC25A21
   Evidence: PMID 11083877
   Note: SAB PMID 11083877

21. 2-Aminoadipate Transaminase, Irreversible, EC 2.6.1.39
   L-2-Aminoadipate + 2-Oxoglutarate <-> 2-Oxoadipate + L-Glutamate  (cytosol)
   Genes: AADAT or AADAT
   Evidence: PMID 12126930

22. Hydroxylation of 2-Oxoadipate, EC 1.1.1.172
   H+ + NADH + 2-Oxoadipate <-> NAD+ + 2-Hydroxyadipic Acid  (cytosol)
   Evidence: PMID 21962087
   Note: smiley solution for gap filling

23. 4-Trimethylammoniobutanoate, 2-Oxoglutarate:Oxygen Oxidoreductase (3-Hydroxylating), EC 1.14.11.1
   Oxygen + 2-Oxoglutarate + 4-(Trimethylammonio)Butanoate -> CO2 + L-Carnitine + Succinate  (cytosol)
   Genes: BBOX1
   Evidence: PMID 9753662

24. Procollagen-Lysine 1, 2-Oxoglutarate 5-Dioxygenase, EC 1.14.11.4
   Oxygen + 2-Oxoglutarate + Procollagen L-Lysine -> CO2 + Succinate + Erythro-5-Hydroxy-L-Lysine  (cytosol)
   Genes: PLOD2 or PLOD1 or PLOD3 or PLOD2
   Note: MM  unbalanced reaction

25. Trimethyllysine Dioxygenase, EC 1.14.11.8
   Oxygen + 2-Oxoglutarate + N6,N6,N6-Trimethyl-L-Lysine -> CO2 + Succinate + 3-Hydroxy-N6,N6,N6-Trimethyl-L-Lysine  (cytosol)
   Genes: TMLHE
   Evidence: PMID 11431483, 11802770, 627563

26. Glycine Hydroxymethyltransferase, EC 2.1.2.1
   H+ + 3-Hydroxy-N6,N6,N6-Trimethyl-L-Lysine -> Glycine + 4-Trimethylammoniobutanal  (cytosol)
   Genes: SHMT1 or SHMT1
   Evidence: PMID 627563
   Note: MM-accoding to Hulse et. al (1978)

27. 4-Trimethylaminobutyraldehyde Dehydrogenase, EC 1.2.1.47
   H2O + NAD+ + 4-Trimethylammoniobutanal -> 2 H+ + NADH + 4-(Trimethylammonio)Butanoate  (cytosol)
   Genes: ALDH9A1
   Evidence: PMID 10702312, 8645224, 8786138

28. Protein Lysine, 2-Oxoglutarate:Oxygen Oxidoreductase (5-Hydroxylating), EC 1.14.11.4
   Oxygen + H+ + 2-Oxoglutarate + Peptidyl-L-Lysine -> H2O + CO2 + Succinate + Procollagen 5-Hydroxy-L-Lysine  (cytosol)
   Genes: PLOD1 or PLOD3 or PLOD2 or CERCAM

29. UDP-Alpha-D-Galactose:Procollagen-5-Hydroxy-L-Lysine D-Galactosyltransferase, EC 2.4.1.50
   Uridine-5'-Diphosphate-D-Galactose + Procollagen 5-Hydroxy-L-Lysine -> H+ + Uridine Diphosphate + 5-(D-Galactosyloxy)-L-Lysine-Procollagen  (cytosol)
   Genes: PLOD3 or COLGALT1 or COLGALT2

30. UDPglucose:5- (D-Galactosyloxy)-L-Lysine-Procollagen D-Glucosyltransferase, EC 2.4.1.66
   Uridine-5'-Diphosphate-Glucose + 5-(D-Galactosyloxy)-L-Lysine-Procollagen -> H+ + Uridine Diphosphate + 1,2-D-Glucosyl-5-D-(Galactosyloxy)-L-Lysine-Procollagen  (cytosol)
   Genes: PLOD3

31. Hydrolysis of Acetyl-Lysine, EC 3.5.1.17
   H2O + Acetyl-L-Lysine <-> Acetate + L-Lysine  (cytosol)
   Evidence: PMID 21962087
   Note: smiley solution for gap filling

32. Virtual ReactionPotential Definition, EC 3.5.4.15
   L-Lysine -> Procollagen L-Lysine  (cytosol)
   Evidence: PMID 10348987, 14725335

33. Formation of Homocitrulline, EC 2.1.3.8
   L-Lysine + Carbamoyl Phosphate <-> H+ + Orthophosphate + Homocitrulline  (cytosol)
   Evidence: PMID 21962087
   Note: smiley solution for gap filling. One proton added to product side for mass and charge balancing.

34. Acetylation of Lysine
   Acetyl Coenzyme A + L-Lysine -> H+ + CoA + Acetyl-L-Lysine  (mitochondrion)
   Evidence: PMID 21962087
   Note: smiley solution for gap filling. One proton added to product side for mass and charge balancing.

35. HMR 6975, EC 2.1.1.43
   S-Adenosyl-L-Methionine + Peptidyl-L-Lysine -> S-Adenosyl-L-Homocysteine + Protein N6-Methyl-L-Lysine  (cytosol)
   Genes: KMT2E or KMT2C or SETD1A or SUV39H1 or DOT1L or KMT2B or NSD2 or KMT5B or ASH1L or KMT2A or KMT5C or SETDB2 or SETD1B or SETDB1 or SETD7 or NSD3 or SUV39H2 or NSD1 or KMT2D or SETMAR or EHMT1 or SETD2 or KMT5A or SMYD3 or EHMT2

36. S-Adenosyl-L-Methionine:Cytochrome-C-L-Lysine N6-Methyltransferase, EC 2.1.1.43
   S-Adenosyl-L-Methionine + Protein N6-Methyl-L-Lysine -> S-Adenosyl-L-Homocysteine + Protein N6,N6-Dimethyl-L-Lysine  (cytosol)
   Genes: KMT2E or KMT2C or SETD1A or SUV39H1 or DOT1L or KMT2B or NSD2 or KMT5B or ASH1L or KMT2A or KMT5C or SETDB2 or SETD1B or SETDB1 or SETD7 or NSD3 or SUV39H2 or NSD1 or KMT2D or SETMAR or EHMT1 or SETD2 or KMT5A or SMYD3 or EHMT2

37. S-Adenosyl-L-Methionine:Cytochrome-C-L-Lysine N6-Methyltransferase, EC 2.1.1.43
   S-Adenosyl-L-Methionine + Protein N6,N6-Dimethyl-L-Lysine -> S-Adenosyl-L-Homocysteine + Protein N6,N6,N6-Trimethyl-L-Lysine  (cytosol)
   Genes: KMT2E or KMT2C or SETD1A or SUV39H1 or DOT1L or KMT2B or NSD2 or KMT5B or ASH1L or KMT2A or KMT5C or SETDB2 or SETD1B or SETDB1 or SETD7 or NSD3 or SUV39H2 or NSD1 or KMT2D or SETMAR or EHMT1 or SETD2 or KMT5A or SMYD3 or EHMT2

38. Signal Peptidase I, EC 3.4.21.89, 3.4.-.-
   H2O + Protein N6,N6,N6-Trimethyl-L-Lysine -> H+ + N6,N6,N6-Trimethyl-L-Lysine  (cytosol)
   Genes: SPCS1 or SPCS2 or SPCS3 or SEC11A or SEC11C

39. Histone-Lysine N-Methyltransferase, Nuclear, EC 2.1.1.43
   S-Adenosyl-L-Methionine + Peptidyl-L-Lysine -> S-Adenosyl-L-Homocysteine + Histone N6-Methyl-L-Lysine  (nucleus)
   Genes: SETD7 or KMT2C or SUV39H2 or EHMT2 or SETDB1 or DOT1L or SETDB2 or SUV39H1 or EHMT2 or EHMT1 or KMT2C or KMT5A
   Evidence: PMID 14765126
   Note: MM. siRNA knockdown in cell line - inhibited function; mainly function in heterochromatic regions

40. Histone-Lysine N-Methyltransferase, Nuclear, EC 2.1.1.43
   S-Adenosyl-L-Methionine + Histone N6-Methyl-L-Lysine -> S-Adenosyl-L-Homocysteine + Protein N6,N6-Dimethyl-L-Lysine  (nucleus)
   Genes: KMT5A or KMT2C or SETDB2 or SETD7 or SETDB1 or DOT1L or EHMT2 or SUV39H1 or EHMT2 or SUV39H2 or KMT2C or EHMT1
   Evidence: PMID 14765126
   Note: MM. siRNA knockdown in cell line - inhibited function; mainly function in heterochromatic regions

41. Histone-Lysine N-Methyltransferase, Nuclear, EC 2.1.1.43
   S-Adenosyl-L-Methionine + Protein N6,N6-Dimethyl-L-Lysine -> S-Adenosyl-L-Homocysteine + Protein N6,N6,N6-Trimethyl-L-Lysine  (nucleus)
   Genes: KMT5A or KMT2C or SETDB2 or SETD7 or SETDB1 or DOT1L or EHMT2 or SUV39H1 or EHMT2 or SUV39H2 or KMT2C or EHMT1
   Evidence: PMID 14765126
   Note: MM. siRNA knockdown in cell line - inhibited function; mainly function in heterochromatic regions

42. Histone-Lysine N-Methyltransferase, EC 2.1.1.43
   S-Adenosyl-L-Homocysteine + Histone N6-Methyl-L-Lysine <-> S-Adenosyl-L-Methionine + Histone-L-Lysine  (nucleus)
   Genes: KMT2E or KMT2C or SETD1A or SUV39H1 or DOT1L or KMT2B or EZH2 or EZH1 or NSD2 or KMT5B or ASH1L or KMT2A or KMT5C or SETDB2 or SETD1B or SETDB1 or SETD7 or NSD3 or SUV39H2 or NSD1 or KMT2D or SETMAR or EHMT1 or SETD2 or KMT5A or SMYD3 or EHMT2

Subsystem: Lysine metabolism